Nervous system development

Organism: Homo sapiens
Source: Reactome R-HSA-9675108; GO: nervous system development (GO:0007399)

Parent pathway: Developmental Biology
Sub-pathways:
- EGR2 and SOX10-mediated initiation of Schwann cell myelination
- Axon guidance

Neurogenesis is the process by which neural stem cells give rise to neurons, and occurs both during embryonic and perinatal development as well as in specific brain lineages during adult life (reviewed in Gotz and Huttner, 2005; Yao et al, 2016; Kriegstein and Alvarez-Buylla, 2009).
PMID: 16314867, 19555289, 27334043

Members (sub-pathways included) (544): ABL1, ABL2, ABLIM1, ABLIM2, ABLIM3, ACTB, ACTG1, ACTR2, ACTR3, ADAM10, ADGRG6, ADGRV1, ADRM1, AGAP2, AGRN, AKAP5, ALCAM, ANK1, ANK2, ANK3, AP2A1, AP2A2, AP2B1, AP2M1, AP2S1, APH1A, APH1B, ARHGAP35, ARHGAP39, ARHGEF11, ARHGEF12, ARHGEF28, ARHGEF7, ARPC1A, ARPC1B, ARPC2, ARPC3, ARPC4, ARPC5, ARTN, CACNA1C, CACNA1D, CACNA1G, CACNA1H, CACNA1I, CACNA1S, CACNB1, CACNB2, CACNB3, CACNB4, CAP1, CAP2, CASC3, CD24, CD72, CDC42, CDK5, CDK5R1, CFL1, CHL1, CLASP1, CLASP2, CLTA, CLTB, CLTC, CLTCL1, CNTN1, CNTN2, CNTN6, CNTNAP1, COL4A1, COL4A2, COL4A3, COL4A4, COL4A5, COL6A1, COL6A2, COL6A3, COL6A5, COL6A6, COL9A1, COL9A2, COL9A3, CREB1, CRMP1, CSNK2A1, CSNK2A2, CSNK2B, CUL2, CXCL12, CXCR4, CYP51A1, DAB1, DAG1, DCC, DCX, DLG1, DLG3, DLG4, DNM1, DNM2, DNM3, DOCK1, DOK1, DOK2, DOK4, DOK5, DOK6, DPYSL2, DPYSL3, DPYSL4, DPYSL5, DRP2, DSCAM, DSCAML1, EFNA1, EFNA2, EFNA3, EFNA4, EFNA5, EFNB1, EFNB2, EFNB3, EGFR, EGR2, EIF4A3, EIF4G1, ELOB, ELOC, ENAH, EPHA1, EPHA10, EPHA2, EPHA3, EPHA4, EPHA5, EPHA6, EPHA7, EPHA8, EPHB1, EPHB2, EPHB3, EPHB4, EPHB6, ERBB2, ETF1, EVL, EZR, FARP2, FAU, FES, FGFR1, FLRT3, FRS2, FYN, GAB1, GAB2, GAP43, GDNF, GFRA1, GFRA2, GFRA3, GFRA4, GIT1, GJB1, GPC1, GRB10, GRB2, GRB7, GRIN1, GRIN2B, GSK3B, GSPT1, GSPT2, HDAC2, HJV, HMGCR, HOXA2, HRAS, HSP90AA1, HSP90AB1, HSPA8, IRS2, ISL1, ITGA1, ITGA10, ITGA2, ITGA2B, ITGA5, ITGA9, ITGAV, ITGB1, ITGB3, ITSN1, J01866, KALRN, KCNQ2, KCNQ3, KIF4A, KIF4B, KRAS, L1CAM, LAMA1, LAMA2, LAMB1, LAMC1, LDB1, LHX2, LHX3, LHX4, LHX9, LIMK1, LIMK2, LYN, LYPLA2, M11167, MAG, MAGOH, MAGOHB, MAP2K1, MAP2K2, MAPK1, MAPK3, MAPK7, MBP, MET, MMP2, MMP9, MPZ, MSI1, MSN, MYH10, MYH11, MYH14, MYH9, MYL12A, MYL12B, MYL6, MYL9, MYO10, MYO9B, NAB1, NAB2, NCAM1, NCAN, NCBP1, NCBP2, NCK1, NCK2, NCSTN, NELL2, NEO1, NFASC, NGEF, NRAS, NRCAM, NRP1, NRP2, NRTN, NTN1, NTN4, NUMB, PABPC1, PAK1, PAK2, PAK3, PAK4, PAK5, PAK6, PDLIM7, PFN1, PFN2, PIK3CA, PIK3CB, PIK3CD, PIK3R1, PIK3R2, PIK3R3, PIP5K1C, PITPNA, PLCG1, PLXNA1, PLXNA2, PLXNA3, PLXNA4, PLXNB1, PLXNB3, PLXNC1, PLXND1, PMP22, POU3F1, POU3F2, PPP3CB, PRKACA, PRKACB, PRKACG, PRKAR2A, PRKCA, PRKCQ, PRNP, PRX, PSEN1, PSEN2, PSENEN, PSMA1, PSMA2, PSMA3, PSMA4, PSMA5, PSMA6, PSMA7, PSMB1, PSMB2, PSMB3, PSMB4, PSMB5, PSMB6, PSMB7, PSMC1, PSMC2, PSMC3, PSMC4, PSMC5, PSMC6, PSMD1, PSMD11, PSMD12, PSMD13, PSMD14, PSMD2, PSMD3, PSMD6, PSMD7, PSMD8, PSPN, PTK2, PTPN11, PTPRA, PTPRC, RAC1, RANBP9, RAP1GAP, RASA1, RBM8A, RBX1, RDX, RELN, RET, RGMA, RGMB, RHOA, RHOB, RHOC, RND1, RNPS1, ROBO1, ROBO2, ROBO3, ROBO3.1, ROCK1, ROCK2, RPL10, RPL10A, RPL10L, RPL11, RPL12, RPL13, RPL13A, RPL14, RPL15, RPL17, RPL18, RPL18A, RPL19, RPL21, RPL22, RPL22L1, RPL23, RPL23A, RPL24, RPL26, RPL26L1, RPL27, RPL27A, RPL28, RPL29, RPL3, RPL30, RPL31, RPL32, RPL34, RPL35, RPL35A, RPL36, RPL36A, RPL36AL, RPL37, RPL37A, RPL38, RPL39, RPL39L, RPL3L, RPL4, RPL41, RPL5, RPL6, RPL7, RPL7A, RPL8, RPL9, RPLP0, RPLP1, RPLP2, RPS10, RPS11, RPS12, RPS13, RPS14, RPS15, RPS15A, RPS16, RPS17, RPS18, RPS19, RPS2, RPS20, RPS21, RPS23, RPS24, RPS25, RPS26, RPS27, RPS27A, RPS27L, RPS28, RPS29, RPS3, RPS3A, RPS4X, RPS4Y1, RPS4Y2, RPS5, RPS6, RPS6KA1, RPS6KA2, RPS6KA3, RPS6KA4, RPS6KA5, RPS6KA6, RPS7, RPS8, RPS9, RPSA, RRAS, SCD5, SCN10A, SCN11A, SCN1A, SCN1B, SCN2A, SCN2B, SCN3A, SCN3B, SCN4A, SCN4B, SCN5A, SCN7A, SCN8A, SCN9A, SDC2, SDCBP, SEM1, SEMA3A, SEMA3E, SEMA4A, SEMA4D, SEMA5A, SEMA6A, SEMA6D, SEMA7A, SH3GL2, SH3KBP1, SHANK3, SHC1, SHC3, SHTN1, SIAH1, SIAH2, SLIT1, SLIT2, SLIT3, SMARCA4, SOS1, SOS2, SOX10, SPTA1, SPTAN1, SPTB, SPTBN1, SPTBN2, SPTBN4, SPTBN5, SRC, SREBF2, SRGAP1, SRGAP2, SRGAP3, ST8SIA2, ST8SIA4, TEAD1, TIAM1, TLN1, TREM2, TRIO, TRPC1, TRPC3, TRPC4, TRPC5, TRPC6, TRPC7, TYROBP, UBA52, UBB, UBC, UNC5A, UNC5B, UNC5C, UNC5D, UPF2, UPF3A, UPF3B, USP33, UTRN, V00589, VASP, VAV2, VAV3, VLDLR, WASL, WWTR1, X03205, YAP1, YES1, ZSWIM8